# The TMEM31 (TMEM31) Family (TC 9.B.356)

Transporter Classification Database family. Class 9: Incompletely Characterized Transport Systems; subclass 9.B: Putative transport proteins. 1 transport systems.

9.B.356.1.1  TMEM31 of 168 aas and possibly 3 C-terminal TMSs.
Example: TMEM31 of Homo sapiens
Protein: TMEM31 (Q5JXX7) - Transmembrane protein 31 - Homo sapiens (Human) - 3 TMS - Membrane / Multi-pass membrane protein